Pathway: selenocysteinyl-tRNA(Sec) biosynthesis
Organism: Bacillus cereus (strain ATCC 14579 / DSM 31 / CCUG 7414 / JCM 2152 / NBRC 15305 / NCIMB 9373 / NCTC 2599 / NRRL B-3711)

Class: Aminoacyl-tRNA biosynthesis

Sub-pathway: L-seryl-tRNA(Sec) from L-serine and tRNA(Sec)
Step 1 of 1: Serine--tRNA ligase, gene serS (BC_0017), UniProt Q81JC4, EC 6.1.1.11
  tRNA(Ser) + L-serine + ATP = L-seryl-tRNA(Ser) + AMP + diphosphate + H(+) [RHEA:12292]
  tRNA(Sec) + L-serine + ATP = L-seryl-tRNA(Sec) + AMP + diphosphate + H(+) [RHEA:42580]
  Location: Cytoplasm
  Evidence for the pathway: by sequence model
